L-isoleucine biosynthesis in Endomicrobium trichonymphae

Class: Amino-acid biosynthesis

Sub-pathway: L-isoleucine from 2-oxobutanoate
Step 3 of 4: Dihydroxy-acid dehydratase, gene ilvD (TGRD_687), UniProt B1GYS7, EC 4.2.1.9
  (2R)-2,3-dihydroxy-3-methylbutanoate => 3-methyl-2-oxobutanoate + H2O [RHEA:24809]
  (2R,3R)-2,3-dihydroxy-3-methylpentanoate => (S)-3-methyl-2-oxopentanoate + H2O [RHEA:27694]
  Cofactors: [2Fe-2S] cluster, Mg(2+)
  Function: Functions in the biosynthesis of branched-chain amino acids. Catalyzes the dehydration of (2R,3R)-2,3-dihydroxy-3-methylpentanoate (2,3-dihydroxy-3-methylvalerate) into 2-oxo-3-methylpentanoate (2-oxo-3-methylvalerate) and of (2R)-2,3-dihydroxy-3-methylbutanoate (2,3-dihydroxyisovalerate) into 2-oxo-3-methylbutanoate (2-oxoisovalerate), the penultimate precursor to L-isoleucine and L-valine, respectively.
  Evidence for the pathway: by sequence model
